Citrulline malate
KEGG drug D07707
Also called: Stimol (TN)

## Properties
- Formula: C6H13N3O3. C4H6O5
- Exact mass: 309.1172
- Mol weight: 309.27

## Efficacy
- Hepatoprotectant

## Cross-references
- CAS: 54940-97-5
- PubChem: 51092004
- LigandBox: D07707
